Pathway figure: LLPS condensates orchestrate a pro-tumor microenvironment by coordinating stromal activation and immune suppression
Paper: Targeting phase separation: a new strategy to disrupt the stromal-immune axis in colorectal cancer. Chenhao Fu, et al. Cell Commun Signal. 2026;24(NA). PMC13188713, F3

Caption: LLPS condensates orchestrate a pro-tumor microenvironment by coordinating stromal activation and immune suppression. Multiple tumor-derived inputs—including ECM stiffness, metabolites (lactate), reactive oxygen species (ROS), and genetic alterations (e.g., APC/p53 mutations)—drive the formation of a dynamic LLPS condensate within the tumor microenvironment. This biomolecular hub centrally coordinates two key malignant processes: Stromal Cell Activation & Remodeling: The condensate fuels Cancer-Associated Fibroblast (CAF)​ activation via Hippo/YAP and Wnt/β-catenin signaling, and upregulates pro-fibrotic gene expression through the TGF-β/Smad pathway. Concurrently, it stimulates Endothelial Cell (EC)-mediated angiogenesis via Wnt/β-catenin and TGF-β/Smad​ activation. Immune Dysfunction & Suppression: The condensate suppresses anti-tumor immunity by recruiting and activating Myeloid-Derived Suppressor Cells (MDSCs)​ and upregulating immune checkpoint molecules​on T cells. It simultaneously promotes the expansion of immunosuppressive populations by enhancing DC antigen presentation and recruiting Regulatory T cells (Tregs)
